Irreversible inhibition of hepatic VKOR by binding of AR at tyrosine 139, Failure to cycle vitamin K epoxide to vitamin K to form vitamin K hydroquinone leads to Failure in gamma-glutamyl carboxylation of  clotting factors II, VII, IX and X, Under carboxylation of clotting factors (e.g., des-gamma-carboxy prothrombin)
Key event relationship 1167, AOP-Wiki
Upstream event: Irreversible inhibition of hepatic VKOR by binding of AR at tyrosine 139, Failure to cycle vitamin K epoxide to vitamin K to form vitamin K hydroquinone
Downstream event: Failure in gamma-glutamyl carboxylation of  clotting factors II, VII, IX and X, Under carboxylation of clotting factors (e.g., des-gamma-carboxy prothrombin)

Part of:
- Anticoagulant rodenticide inhibition of vitamin K epoxide reductase resulting coagulopathy and hemorrhage (AOP 187)